UMP biosynthesis via de novo pathway in Bacteroides fragilis (strain ATCC 25285 / DSM 2151 / CCUG 4856 / JCM 11019 / LMG 10263 / NCTC 9343 / Onslow / VPI 2553 / EN-2)

Class: Pyrimidine metabolism

Sub-pathway: (S)-dihydroorotate from bicarbonate
Step 2 of 3: Aspartate carbamoyltransferase catalytic subunit, gene pyrB (BF2262), UniProt Q5LD54, EC 2.1.3.2
  carbamoyl phosphate + L-aspartate = N-carbamoyl-L-aspartate + phosphate + H(+) [RHEA:20013]
  Function: Catalyzes the condensation of carbamoyl phosphate and aspartate to form carbamoyl aspartate and inorganic phosphate, the committed step in the de novo pyrimidine nucleotide biosynthesis pathway.
  Evidence for the pathway: by sequence model

Sub-pathway: orotate from (S)-dihydroorotate (NAD(+) route)
Step 1 of 1: Dihydroorotate dehydrogenase B (NAD(+)), catalytic subunit, gene pyrD (BF2483), UniProt Q5LCI2, EC 1.3.1.14
  (S)-dihydroorotate + NAD(+) = orotate + NADH + H(+) [RHEA:13513]
  Cofactors: FMN
  Location: Cytoplasm
  Function: Catalyzes the conversion of dihydroorotate to orotate with NAD(+) as electron acceptor.

Sub-pathway: UMP from orotate
Step 1 of 2: Orotate phosphoribosyltransferase, gene pyrE (BF0455), UniProt Q5LI12, EC 2.4.2.10
  orotidine 5'-phosphate + diphosphate = orotate + 5-phospho-alpha-D-ribose 1-diphosphate [RHEA:10380]
  Cofactors: Mg(2+)
  Function: Catalyzes the transfer of a ribosyl phosphate group from 5-phosphoribose 1-diphosphate to orotate, leading to the formation of orotidine monophosphate (OMP).
  Evidence for the pathway: by sequence model
Step 2 of 2: Orotidine 5'-phosphate decarboxylase, gene pyrF (BF0831), UniProt Q5LH12, EC 4.1.1.23
  orotidine 5'-phosphate + H(+) = UMP + CO2 [RHEA:11596]
  Evidence for the pathway: by sequence model
